Organism: Homo sapiens

Complexes listed under this subunit:
- [this subunit] x2 [PDB; PDB:7ms5, PDB:2g43, PDB:6nft, PDB:6dxt, PDB:7ms7]

Subunit: USP5